xylFGHR
Escherichia coli K-12 MG1655, RegulonDB 14.5

Location: 3731131-3736157, forward strand
Promoter sequences: the transcription start is the capital letter

Genes in order:
1. xylF (b3566): xylose ABC transporter periplasmic binding protein
2. xylG (b3567): xylose ABC transporter ATP binding subunit
3. xylH (b3568): xylose ABC transporter membrane subunit
4. xylR (b3569): DNA-binding transcriptional dual regulator XylR

Transcription units:
- xylF, xylG, xylH, xylR, from promoter xylFp, start -62 from xylF, sequence cgtaatcgaaagataaaaatctgtaattgttttcccctgtttagttgctaaaaattggttAcgtttatcgcggtgattgtt; activated by CRP-cyclic-AMP, XylR-α-D-xylopyranose; repressed by Fis. Weak evidence, PMID 9371449, 8581399.
- xylR, from promoter xylRp, start -73 from xylR, sequence gtgcgattctgttgctggcagtatggatggactccgcaaccaaacgccgttcttgattttGataaaaattttctcaaagcc; activated by ArcA-phosphorylated. Weak evidence, PMID 8581399, 9371449.
